The Dystrophin (Dystrophin) Family (TC 8.A.66)

Transporter Classification Database family. Class 8: Accessory Factors Involved in Transport; subclass 8.A: Auxiliary transport proteins.

Transmembrane protein CD4 and voltage-dependent Ca2+ channels (VDCC ; TC# 1.A.1.11.28) within neuromuscular synapses and at the surfaces of muscle cells in normal and dystrophin-mutant worms proved to be regulated by dystrophin (Zhan et al. 2014). Dystrophin is involved in modulating the confinement of VDCC within sarcolemmal membrane nanodomains in response to varying tonus of C. elegans body-wall muscles. In humans, the interaction of filamin A (TC# 8.A.66.1.4), a homologue of dystrophin, with the hyperpolarization-activated cyclic nucleotide-gated K+ channel, HCN1 (TC# 1.A.1.5.32), helps to localized HCN1 to specific neuronal areas, and it modulates its channel activity (Gravante et al. 2004).